L-Asparagine_biomass (cpd29801) in ModelSEED biochemistry

Formed in:
- Asn-tRNA(Asn) <=> tRNA(Asn) + L-Asparagine_biomass (rxn31132)
- L-Asparagine <=> L-Asparagine_biomass (rxn34293)